gmfg (ZFIN:ZDB-GENE-060331-89)
Organism: Danio rerio
Type: Gene Ontology causal activity model

Annotated activities:
- gmfg acts causally upstream of or within sprouting angiogenesis [PMID 23333559]